SNHG1 (Homo sapiens): relations recorded in Comparative Toxicogenomics Database
Pathway Commons computed the links between genes from records about chemicals. Many just mean that two genes share a chemical or a treatment in the cited papers.

SNHG1 changes the state of CASP3 [PMID 30302821].
SNHG1 has its expression controlled by INS [PMID 28628672].
SNHG1 has its state changed by AQP7 [PMID 11972053, 32406909]; AQP9 [PMID 11972053, 19341753, 32406909]; AS3MT [PMID 28537708, 32406909]; CTSL [PMID 23968587, 32406909]; GSTO1 [PMID 16930657, 32406909]; PNP [PMID 12928150, 19248796, 32406909]; SLCO1B1 [PMID 16479312, 32406909].
SNHG1 is affected by (+)-catechin [PMID 24763279]; 2,2',4,4'-Tetrabromodiphenyl ether [PMID 19095052]; 2,3,7,8-tetrachlorodibenzodioxine [PMID 20106945, 21632981, 21889950]; 3-isobutyl-1-methyl-7H-xanthine [PMID 28628672]; DDT [PMID 25014179]; Lactic Acid [PMID 30851411]; N-methyl-4-phenylpyridinium [PMID 29217406, 30302821, 31907031]; acrolein [PMID 32699268]; aflatoxin B1 [PMID 27153756]; alpha phellandrene [PMID 25075043]; alpha-pinene [PMID 32699268]; arsenite(3-) [PMID 32406909]; benzo[a]pyrene [PMID 20106945, 21632981]; benzo[a]pyrene diol epoxide I [PMID 20382639]; bisphenol A [PMID 26063408, 28628672, 29275510, 30903817]; carbamazepine [PMID 25979313]; chloropicrin [PMID 26352163]; cisplatin [PMID 27392435]; cyclosporin A [PMID 20106945]; dexamethasone [PMID 28628672]; dicrotophos [PMID 28302478]; diuron [PMID 35967413]; doxorubicin [PMID 29803840]; indometacin [PMID 28628672]; methyl methanesulfonate [PMID 23649840].
SNHG1 is affected by ozone [PMID 32699268]; paracetamol [PMID 21420995]; propofol [PMID 35238236]; quercetin [PMID 21632981]; silicon dioxide [PMID 25895662]; sodium arsenite [PMID 34032870]; temozolomide [PMID 31758290]; testosterone [PMID 33359661]; thapsigargin [PMID 29453283]; tunicamycin [PMID 29453283]; valproic acid [PMID 25979313, 27188386, 29154799]; volatile organic compound [PMID 32699268].
SNHG1 is in a complex with G3BP1.